Pathway: selenocysteinyl-tRNA(Sec) biosynthesis
Organism: Aliivibrio salmonicida (strain LFI1238) (Vibrio salmonicida (strain LFI1238))

Class: Aminoacyl-tRNA biosynthesis

Sub-pathway: L-seryl-tRNA(Sec) from L-serine and tRNA(Sec)
Step 1 of 1: Serine--tRNA ligase, gene serS (VSAL_I1844), UniProt B6ENN5, EC 6.1.1.11
  tRNA(Ser) + L-serine + ATP = L-seryl-tRNA(Ser) + AMP + diphosphate + H(+) [RHEA:12292]
  tRNA(Sec) + L-serine + ATP = L-seryl-tRNA(Sec) + AMP + diphosphate + H(+) [RHEA:42580]
  Location: Cytoplasm
  Evidence for the pathway: by sequence model
